A KEGG module

[Required orthologs, block by block]
1) complex of L-cystine transport system substrate-binding protein (tcyA, tcyJ, K02424) + L-cystine transport system permease protein (tcyB, tcyL, K10009) + L-cystine transport system ATP-binding protein (tcyC, tcyN, K10010) Genes: E. coli tcyJ, tcyL, tcyN.

[Logical definition]
K02424+K10009+K10010

The module described above: Cystine transport system
KEGG module M00234
Class: Structural complex > Environmental information processing > Phosphate and amino acid transport system
This entry has been withdrawn from the current release.

[Pathways]
* ABC transporters (map02010)

[Comment]
* Stoichiometry: 1:2:1
* Substrate: L-Cystine [CPD:C00491], meso-2,6-Diaminopimelate [CPD:C00680]

[References]
* Hosie AH and Poole PS. Bacterial ABC transporters of amino acids. Res Microbiol 152:259-70 (2001) doi:10.1016/S0923-2508(01)01197-4
* Walshaw DL et al. Distribution of a sub-class of bacterial ABC polar amino acid transporter and identification of an N-terminal region involved in solute specificity. FEBS Lett 414:397-401 (1997) PMID:9315727
* Berger EA and Heppel LA. A binding protein involved in the transport of cystine and diaminopimelic acid in Escherichia coli. J Biol Chem 247:7684-94 (1972) PMID:4564569 [L-cystine, meso-2,6-diaminopimelate]
